# ovarian cancer G-protein coupled receptor 1
KEGG ortholog K08408
Symbol: GPR68, OGR1

## Diseases
- Amelogenesis imperfecta (H00615)

## Functional classification
- KEGG Orthology (KO) > Brite Hierarchies > Protein families: signaling and cellular processes > G protein-coupled receptors
- G protein-coupled receptors > Rhodopsin family > Others > Proton-sensing GPCRs

## Genes in model organisms
- Homo sapiens (human): GPR68
- Mus musculus (house mouse): Gpr68
- Rattus norvegicus (rat): Gpr68
- Danio rerio (zebrafish): gpr68

## References
- Xu Y and Casey G. Identification of human OGR1, a novel G protein-coupled receptor that maps to chromosome 14. Genomics 35:397-402 (1996) PMID:8661159
